Organism: Lactobacillus johnsonii NCC 533
Source: RegPrecise 3
Regulator type: Transcription factor
Regulation mode: activator
Size: 4 genes in 2 operons
Method: comparative genomics reconstruction; positions are relative to the first gene's start codon

Regulated operons:
- malL-nplT. Site: TTTTGATACCGGTAACAGAT at -81 (score 5.5). Genes: malL (LJ0211): Oligo-1,6-glucosidase (EC 3.2.1.10); nplT (LJ0212): Neopullulanase (EC 3.2.1.135).
- malK-pgcM. Site: TTTTGATACCGGTAACATTA at -100 (score 6.1). Genes: malK (LJ0213): Maltose phosphorylase (EC 2.4.1.8); pgcM (LJ0214): Beta-phosphoglucomutase (EC 5.4.2.6).

Regulon: MdxR regulon
Biological process: Maltose utilization; Maltodextrin utilization
Effector: Maltose
Regulator family: LacI
Regulator locus tag: LJ0210
Regulog: MdxR - Lactobacillaceae
